ribulose 5-phosphate
Mus musculus, Comparative Toxicogenomics Database, MeSH C031524

Effects on cell and tissue processes:
- [Dextran Sulfate affects carbohydrate metabolic process] which results in increased abundance of ribulose 5-phosphate, in Testis (PMID 35093514)
